Reaction: 1-Docosahexenoylglyceroethanolamine (Delta 4, 7, 10, 13, 16, 19), Lpe (22:6) + H2O = Phosphatidic acid (homo sapiens) + N-(4Z,7Z,10Z,13Z,16Z,19Z)-docosahexaenoyl ethanolamine
Not balanced or not checked.
Compounds:
- 1-Docosahexenoylglyceroethanolamine (Delta 4, 7, 10, 13, 16, 19), Lpe (22:6) (MNXM1093909; biggM:pe226_hs)
- H2O (WATER; mnx:WATER), H2O, charge 0, SMILES [H]O[H]
- Phosphatidic acid (homo sapiens) (MNXM1107824; biggM:pa_hs), C5H5O8P*2, charge -2, SMILES [*]C(=O)OCC(COP(=O)([O-])[O-])OC([*])=O
- N-(4Z,7Z,10Z,13Z,16Z,19Z)-docosahexaenoyl ethanolamine (MNXM51433; chebi:85252), C24H37NO2, charge 0, SMILES CC/C=C\C/C=C\C/C=C\C/C=C\C/C=C\C/C=C\CCC(=O)NCCO

The same reaction in each source database:
- BiGG: Phosphatidic acid (homo sapiens) + Docosahexaenoyl Ethanolamide = H2O H2O + 1-Docosahexenoylglyceroethanolamine (Delta 4, 7, 10, 13, 16, 19), Lpe (22:6)

Names: Formation of Docosahexaenoyl Ethanolamide

Source identifiers: BiGG DOCOHEXETHc
MetaNetX MNXR155972
